Candidate Homo sapiens genes, from OCR of the figure and alias matching: STEAP3, FTL, NCOA4, SLC3A2, GSS, GPX4, SLC7A11, HMOX1, MT1G, ACSL4, LPCAT3
Candidate Mus musculus genes, from OCR of the figure and alias matching: Steap3, Ncoa4, H2, sal, Slc3a2, Gss, Gpx4, Slc7a11, Hmox1, Acsl4, Lpcat3

Caption: Molecular interactions involved in the induction and regulation of ferroptosis. Decisive characteristics of ferroptosis resulting from phospholipid peroxidation (LOOH) are: (1) its dependence on iron, under the Fenton reaction (Fe2+ + H2O2 → Fe3+ + OH + OH−), which can be caused by: (i) the increased expression of key players for iron uptake, including iron-binding transferrin receptors (TfR1/TFRC), or even DMT1 or STEAP3 that directly bind iron; (ii) the degradation of ferritin (FTH/FTL complex), which is the iron-storage protein, involving ferritinophagy, an NCOA4-dependent autophagic process to release iron in the lysosome; (iii) lysosomal iron sequestration, as induced by Sal./AM5; and iv) the hepcidin-mediated inhibition of ferroportin expression, which is involved by the export of iron and thus promotes iron retention. (2) Disturbances in the GSH/GPX4 axis that ensures the redox balance; or in the same order, disturbances in the level of CoQ10 (a byproduct of the mevalonate pathway) with its FSP-1 reductase that were recently found to prevent the peroxidation of membrane lipids. ACSL4 and LPCAT3, which are involved in the esterification of PUFA in membrane phospholipids (PL-PUFA), are key actors in sensitivity to ferroptosis. NRF2, the master antioxidant regulator, is also able to prevent ferroptosis by activating the expression of a large number of genes encoding ferroptosis inhibitors including NQO1, HMOX1, FTH, GPX4, system Xc−/SLC7A11, the GCL/GSS enzymes involved in the GSH synthesis, and lastly MT1 G. Arrowhead or stop lines indicate promotion/activation or inhibition, respectively.
Paper: Ferroptosis: Cancer Stem Cells Rely on Iron until “to Die for” It. Emma Cosialls, et al. Cells. 2021 Nov;10(11):2981. PMC8616391, F2
Pathway figure: Ferroptosis: Cancer Stem Cells Rely on Iron until “to Die for” It
